9,10-12,13-Diepoxyoctadecanoate (cpd10533) in ModelSEED biochemistry

formula C18H31O4, charge -1, mass 311.0; SMILES CCCCCC1OC1CC1OC1CCCCCCCC(=O)[O-]; InChIKey LAIUZQCFIABNDP-UHFFFAOYSA-M

Synonyms: 9,10-12,13-Diepoxyoctadecanoic acid; 9,10-12,13-diepoxyoctadecanoic acid

KEGG C14836; MetaCyc CPD-13088

Formed in:
- 2 NADPH + O2 + Vernolic acid => H2O + 2 NADP + 9,10-12,13-Diepoxyoctadecanoate (rxn22452)
- O2 + Vernolic acid + Reduced flavin <=> H2O + H+ + 9,10-12,13-Diepoxyoctadecanoate + Flavin (rxn47392)